MNXR193907: acyl-[acyl-carrier protein]--UDP-2-acetamido-3-amino-2,3-dideoxy-alpha-D-glucopyranose N-acyltransferase

Reaction: UDP-2-acetamido-3-amino-2,3-dideoxy-alpha-D-glucopyranose (MNXM1132917) + O-(S-3R-hydroxydodecanoylpantetheine-4'-phosphoryl)-L-serine residue (MNXM12844) = UDP-2-acetamido-2,3-dideoxy-3-{[(3R)-3-hydroxydodecanoyl]amino}-alpha-D-glucopyranose (MNXM1132921) + H(+) (MNXM1) + a soluble [acyl-carrier protein] (MNXM740695)
Mass and charge balanced.
Compounds:
- UDP-2-acetamido-3-amino-2,3-dideoxy-alpha-D-glucopyranose (MNXM1132917; chebi:184123), C17H27N4O16P2, charge -1, SMILES CC(=O)N[C@H]1[C@@H](OP(=O)([O-])OP(=O)([O-])OC[C@H]2O[C@@H](N3C=CC(=O)NC3=O)[C@H](O)[C@@H]2O)O[C@H](CO)[C@@H](O)[C@@H]1[NH3+]
- O-(S-3R-hydroxydodecanoylpantetheine-4'-phosphoryl)-L-serine residue (MNXM12844; chebi:78470), C26H47N3O10PS*2, charge -1, SMILES [*]N[C@@H](COP(=O)([O-])OCC(C)(C)[C@@H](O)C(=O)NCCC(=O)NCCSC(=O)C[C@H](O)CCCCCCCCC)C([*])=O
- UDP-2-acetamido-2,3-dideoxy-3-{[(3R)-3-hydroxydodecanoyl]amino}-alpha-D-glucopyranose (MNXM1132921; metacycM:CPD-24447), C29H48N4O18P2, charge -2, SMILES CCCCCCCCC[C@@H](O)CC(=O)N[C@H]1[C@H](O)[C@@H](CO)O[C@H](OP(=O)([O-])OP(=O)([O-])OC[C@H]2O[C@@H](N3C=CC(=O)NC3=O)[C@H](O)[C@@H]2O)[C@@H]1NC(C)=O
- H(+) (MNXM1; mnx:PROTON), H, charge 1, SMILES [H+]
- a soluble [acyl-carrier protein] (MNXM740695; metacycM:ACP), C14H25N3O8PS*2, charge -1, SMILES [*]N[C@@H](COP(=O)([O-])OCC(C)(C)[C@@H](O)C(=O)NCCC(=O)NCCS)C([*])=O
EC numbers: 2.3.1.305 (acyl-[acyl-carrier protein]--UDP-2-acetamido-3-amino-2,3-dideoxy-alpha-D-glucopyranose N-acyltransferase)

The same reaction in each source database:
- MetaCyc RXN-22426: a (3R)-3-hydroxydodecanoyl-[acp] + UDP-2-acetamido-3-amino-2,3-dideoxy-alpha-D-glucopyranose => UDP-2-acetamido-2,3-dideoxy-3-{[(3R)-3-hydroxydodecanoyl]amino}-alpha-D-glucopyranose + a soluble [acyl-carrier protein]
